# AIM2
Organism: Homo sapiens
Identifier: O14862
Protein name: Interferon-inducible protein AIM2

Regulation collected from pathway and interaction resources:
- POPDC3 (Popeye domain-containing protein 3) inhibits AIM2 [InnateDB, KEGG; PMID 24531343]
- Signalling regulators without a cited paper, each inhibits AIM2: IFI16, PYDC5, TP53BP1 [KEGG]
- STAT1 (Signal transducer and activator of transcription 1-alpha/beta) induces transcription of AIM2 [DoRothEA-A, ENCODE-proximal, HOCOMOCO, JASPAR, ORegAnno, PAZAR, DoRothEA confidence A; PMID 17558387, 19122651, 22951020]
- E2F4 (Transcription factor E2F4) regulates transcription of AIM2 [HTRIdb; PMID 17531812]
- FOXP3 (Forkhead box protein P3) regulates transcription of AIM2 [HTRIdb; PMID 20554955]
- Binding partners, no direction known: AIM2 [DIP, HINT, InnateDB, IntAct; PMID 19158676, 15582594, 22483801, 24630722, 26583071, 33980849]; PYCARD [DIP, DeathDomain, HINT, InnateDB, IntAct, KEGG, Lit-BM-17, Wang; PMID 19158675, 19158676, 21575908, 22869553, 22286270, 24237704, 24630722]

Intercellular roles and location: intracellular, receptor